antilisterial bacteriocin subtilosin biosynthesis transport system permease protein
KEGG ortholog K27615
Symbol: albD

## Functional classification
  KEGG Orthology (KO) > Brite Hierarchies > Protein families: signaling and cellular processes > Transporters
  Transporters > ABC transporters, prokaryotic type > ABC-2 type and other transporters > Antilisterial bacteriocin subtilosin biosynthesis transporter

## Genes in model organisms
  Bacillus subtilis subsp. subtilis 168: albD

## Cross-references
  TC: 3.A.1

## References
  Stein T et al. Subtilosin production by two Bacillus subtilis subspecies and variance of the sbo-alb cluster. Appl Environ Microbiol 70:2349-53 (2004) doi:10.1128/AEM.70.4.2349-2353.2004
  Zheng G et al. Genes of the sbo-alb locus of Bacillus subtilis are required for production of the antilisterial bacteriocin subtilosin. J Bacteriol 181:7346-55 (1999) doi:10.1128/JB.181.23.7346-7355.1999
